Organism: Homo sapiens
Type: enzyme
Location: Cell membrane; Endoplasmic reticulum membrane; Multi-pass membrane protein; Multi-pass membrane protein; Multi-pass membrane protein; Cell junction; synapse; postsynaptic cell membrane
General function: Involved in ionotropic glutamate receptor activity
Specific function: Ionotropic glutamate receptor. L-glutamate acts as an excitatory neurotransmitter at many synapses in the central nervous system. Binding of the excitatory neurotransmitter L- glutamate induces a conformation change, leading to the opening of the cation channel, and thereby converts the chemical signal to an electrical impulse. The receptor then desensitizes rapidly and enters a transient inactive state, characterized by the presence of bound agonist
Domains: ANF_receptor (PF01094), Lig_chan (PF00060), Lig_chan-Glu_bd (PF10613)

Associated metabolites
L-Glutamic acid (PMID 17139284, 17016423, 1279377, 7679210, 7838123); Enflurane (PMID 8786535); Isoflurane (PMID 17207582, 8786535); Methoxyflurane (PMID 17139284, 17016423, 7702639); Desflurane (PMID 17139284, 17016423, 8786535); Sevoflurane (PMID 17139284, 17016423); Ethanol (PMID 19270242)

Gene Ontology
Component: membrane; cell part
Function: ion transmembrane transporter activity; receptor activity; transmembrane transporter activity; substrate-specific transmembrane transporter activity; transmembrane receptor activity; ion channel activity; ligand-gated ion channel activity; extracellular ligand-gated ion channel activity; excitatory extracellular ligand-gated ion channel activity; extracellular-glutamate-gated ion channel activity; glutamate receptor activity; ionotropic glutamate receptor activity; transporter activity; signal transducer activity; molecular transducer activity
Process: ion transport; transport; establishment of localization

References
PMID 15489334, PMID 1652753, PMID 1320959, PMID 1311100

Protein: Glutamate receptor 1 (gene GRIA1, UniProt P42261, HMDBP02795, locus 5q33|5q31.1); also called AMPA-selective glutamate receptor 1, GluA1, GluR-1, GluR-A, GluR-K1, Glutamate receptor ionotropic, AMPA 1